[protein-PII]-uridylyl-L-tyrosine (cpd42248) in ModelSEED biochemistry

Formed in:
- UTP + [protein-PII]-L-tyrosine <=> PPi + [protein-PII]-uridylyl-L-tyrosine (rxn48851)
Consumed in:
- H2O + [protein-PII]-uridylyl-L-tyrosine <=> H+ + UMP + [protein-PII]-L-tyrosine (rxn52655)